KRT76: pathway-derived functional interactions
Reactome functional interaction network. Organism: Homo sapiens.

KRT76 is functionally linked, without direction, to [same complex, shared input] KRT10, KRT12, KRT13, KRT14, KRT15, KRT16, KRT17, KRT18, KRT19, KRT20, KRT23, KRT24, KRT25, KRT26, KRT27, KRT28, KRT31, KRT32, KRT33A, KRT33B, KRT34, KRT35, KRT36, KRT37, KRT38, KRT39, KRT40, KRT9.